RPC53 (SGD:S000002309)
Organism: Saccharomyces cerevisiae S288C
Type: Gene Ontology causal activity model

Annotated activities:
- RPC53 acts in tRNA transcription by RNA polymerase III [PMID 1406624]
Other statements:
- RPC53 (contributes to DNA-directed RNA polymerase activity) [PMID 3905793]
- RPC53 (part of RNA polymerase III complex) [PMID 10611227]